A lipid-related gene of Mus musculus (LIPID MAPS Proteome Database).

Similarity: Belongs to the AB hydrolase superfamily. Lipase family.
GO function: triglyceride lipase activity (IEA)
GO process: cellular defense response (IMP); digestion (IMP); lipid metabolic process (IEA)
GO component: extracellular region (IEA)
Domains: Alpha/Beta hydrolase fold; Lipase, N-terminal; Lipase/lipooxygenase, PLAT/LH2; Lipoprotein_lipase_LIPH; PLAT/LH2 domain; Pancreatic lipase; Triacylglycerol lipase family

Together, these records describe Pnliprp2, pancreatic lipase-related protein 2 (Mus musculus).